Organism: Homo sapiens
Source: Exocarta, tissue

Members (16):
- ADAM10, ANXA1, ANXA5, CD24, CD81, CD9, EPCAM, ERBB2, HLA-DRA, HLA-E, HPSE, HSPA4, HSPA8, HSPB8, L1CAM, MLANA

Category: Malignant ascites